AAN1 (SGD:S000001558)
GO-CAM causal activity model. Organism: Saccharomyces cerevisiae S288C.

Annotated activities:
- AAN1 has no recorded molecular function [GO_REF:0000015]
- AAN1 acts in response to xenobiotic stimulus [PMID 16121259]
Other statements:
- AAN1 (located in cytoplasm) [PMID 14562095]